Relations of Homo sapiens GPC4 in Comparative Toxicogenomics Database, through Pathway Commons
This database curates links between chemicals and genes. Its gene-to-gene pairs are inferred by rule, often only because both genes are linked to the same chemical, so the cited papers may not show a direct effect.

GPC4 has its expression controlled by FGF2 [PMID 37664457]; NOG [PMID 27188386]; TGFB1 [PMID 30165855].
GPC4 has its state changed by ADIPOQ [PMID 19081562, 27156127]; AKR1C3 [PMID 19010312, 20036328, 27156127]; BMP15 [PMID 22366471, 27156127]; BMP2 [PMID 23313114, 27156127]; CGA [PMID 19501113, 20378682, 22451503, 27156127]; CGB3 [PMID 8263139, 18191855, 19368227, 20130263, 22429990, 22461451 and 2 more]; CGB5 [PMID 8263139, 18191855, 19368227, 20130263, 22429990, 22461451 and 2 more]; CGB8 [PMID 8263139, 18191855, 19368227, 20130263, 22429990, 22461451 and 2 more]; COMT [PMID 15288375, 27156127]; CYP19A1 [PMID 9435150, 16024248, 16030167, 16054388, 16569475, 21259292 and 4 more]; CYP1A1 [PMID 27156127, 31374317]; CYP2C19 [PMID 9714305, 27156127]; ESR1 [PMID 16061840, 27156127]; ESRRA [PMID 20351196, 27156127]; FGF8 [PMID 27156127]; FGF9 [PMID 22798350, 27156127]; FSHB [PMID 8263139, 17028438, 18535249, 19081562, 19501113, 22067323 and 12 more]; GDF9 [PMID 22366471, 27156127]; HSD17B1 [PMID 16054388, 18855374, 27156127]; HSD17B12 [PMID 16166196, 17280614, 17641292, 27156127]; HSD17B2 [PMID 16054388, 27156127]; HSD17B4 [PMID 16054388, 27156127]; HSD17B7 [PMID 16054388, 27156127]; IGF1 [PMID 17656051, 19081562, 21239528, 21315524, 22798350, 23152920 and 2 more]; IGF2 [PMID 24055520, 27156127].
GPC4 has its state changed by LHB [PMID 8263139, 19394185, 23433069, 27156127]; NAMPT [PMID 23315983, 27156127]; PRL [PMID 2943108, 12650681, 27156127]; SULT1E1 [PMID 27156127]; TGFB1 [PMID 18635743, 27156127]; TNF [PMID 16030167, 27156127].
GPC4 is affected by 17beta-estradiol [PMID 27156127, 30165855]; 2,2',4,4'-Tetrabromodiphenyl ether [PMID 19095052]; 2,2',5,5'-tetrachlorobiphenyl [PMID 36804509]; 5-aza-2'-deoxycytidine [PMID 23300844]; Arsenic [PMID 32525701]; Arsenic Trioxide [PMID 19128835]; Dasatinib [PMID 20579391]; Salinomycin [PMID 19682730]; T-2 toxin [PMID 31863870]; acrylamide [PMID 32763439]; aflatoxin B1 [PMID 27153756]; aristolochic acid A [PMID 33212167]; arsenite(3-) [PMID 23974009]; benzo[a]pyrene [PMID 19770486, 20064835, 27901495]; bisphenol A [PMID 22576693, 25270620, 29275510, 30816183, 30951980, 32528016 and 3 more]; butanal [PMID 26079696]; cisplatin [PMID 23300844, 27392435]; cyclosporin A [PMID 22147139]; dorsomorphin [PMID 27188386]; doxorubicin [PMID 19073829, 29803840]; ivermectin [PMID 32959892]; methylmercury chloride [PMID 23179753, 26272509, 27188386]; nickel atom [PMID 24768652, 25583101]; nickel sulfate [PMID 22714537]; panobinostat [PMID 26272509, 27188386].
GPC4 is affected by paracetamol [PMID 22230336]; phenylmercury acetate [PMID 26272509, 27188386]; ribonucleotide; sodium arsenite [PMID 28589171, 29361514, 34032870]; sunitinib [PMID 31533062]; temozolomide [PMID 31758290]; trichostatin A [PMID 24935251, 26272509, 27188386]; urethane [PMID 28818685]; valproic acid [PMID 19101580, 23179753, 24935251, 25979313, 29154799]; zoledronic acid [PMID 24714768].
GPC4 is in a complex with ESR1.